Complex: MCM8-MCM9-MRE11A-NBN-RAD50 complex
Species: Homo sapiens
Database: CORUM
Description: MCM8-MCM9 is required for DNA resection by MRE11A-NBN-RAD50 at double-strand breaks to generate ssDNA.
Functions: recombinational repair; DNA binding
Cell line: HEK293 cells
Purification: pull down
Reference: PMID 26215093

Subunits (5):
- NBN (nibrin): Nibrin
- RAD50 (RAD50 double strand break repair protein): DNA repair protein RAD50
- MRE11 (MRE11 double strand break repair nuclease): Double-strand break repair protein MRE11
- MCM9 (minichromosome maintenance 9 homologous recombination repair factor): DNA helicase MCM9
- MCM8 (minichromosome maintenance 8 homologous recombination repair factor): DNA helicase MCM8
